MNXR200625: reaction in the MetaNetX namespace

Reaction: ADP-D-glycero-beta-D-manno-heptose + alpha-D,D-Hep-(1->3)-alpha-D-Glu-(1->3)-[alpha-D-Glu-(1->6)]3-alpha-D,D-Hep-(1->3)-beta-L-Fuc-(1->3)-alpha-D-GlcNAc-diphospho-ditrans,octacis-undecaprenol = [alpha-D,D-Hep-(1->3)]2-alpha-D-Glu-(1->3)-[alpha-D-Glu-(1->6)]3-alpha-D,D-Hep-(1->3)-beta-L-Fuc-(1->3)-alpha-D-GlcNAc-diphospho-ditrans,octacis-undecaprenol + H(+) + ADP
Mass and charge balanced.
Compounds:
- ADP-D-glycero-beta-D-manno-heptose (MNXM1107947; chebi:59967), C17H25N5O16P2, charge -2, SMILES NC1=C2N=CN([C@@H]3O[C@H](COP(=O)([O-])OP(=O)([O-])O[C@@H]4O[C@H]([C@H](O)CO)[C@@H](O)[C@H](O)[C@@H]4O)[C@@H](O)[C@H]3O)C2=NC=N1
- alpha-D,D-Hep-(1->3)-alpha-D-Glu-(1->3)-[alpha-D-Glu-(1->6)]3-alpha-D,D-Hep-(1->3)-beta-L-Fuc-(1->3)-alpha-D-GlcNAc-diphospho-ditrans,octacis-undecaprenol (MNXM1560182; metacycM:CPD2DNV-29), C107H177NO48P2, charge -2, SMILES CC(=O)N[C@H]1[C@@H](OP(=O)([O-])OP(=O)([O-])OC/C=C(/C)CC/C=C(/C)CC/C=C(/C)CC/C=C(/C)CC/C=C(/C)CC/C=C(/C)CC/C=C(/C)CC/C=C(/C)CC/C=C(\C)CC/C=C(\C)CCC=C(C)C)O[C@H](CO)[C@@H](O)[C@@H]1O[C@H]1O[C@@H](C)[C@@H](O)[C@@H](O[C@H]2O[C@H]([C@@H](CO)O[C@H]3O[C@H](CO[C@H]4O[C@H](CO[C@H]5O[C@H](CO)[C@@H](O)[C@H](O[C@H]6O[C@H](CO)[C@@H](O)[C@H](O[C@H]7O[C@H]([C@H](O)CO)[C@@H](O)[C@H](O)[C@@H]7O)[C@H]6O)[C@H]5O)[C@@H](O)[C@H](O)[C@H]4O)[C@@H](O)[C@H](O)[C@H]3O)[C@@H](O)[C@H](O)[C@@H]2O)[C@@H]1O
- [alpha-D,D-Hep-(1->3)]2-alpha-D-Glu-(1->3)-[alpha-D-Glu-(1->6)]3-alpha-D,D-Hep-(1->3)-beta-L-Fuc-(1->3)-alpha-D-GlcNAc-diphospho-ditrans,octacis-undecaprenol (MNXM1560184; metacycM:CPD2DNV-30), C114H189NO54P2, charge -2, SMILES CC(=O)N[C@H]1[C@@H](OP(=O)([O-])OP(=O)([O-])OC/C=C(/C)CC/C=C(/C)CC/C=C(/C)CC/C=C(/C)CC/C=C(/C)CC/C=C(/C)CC/C=C(/C)CC/C=C(/C)CC/C=C(\C)CC/C=C(\C)CCC=C(C)C)O[C@H](CO)[C@@H](O)[C@@H]1O[C@H]1O[C@@H](C)[C@@H](O)[C@@H](O[C@H]2O[C@H]([C@@H](CO)O[C@H]3O[C@H](CO[C@H]4O[C@H](CO[C@H]5O[C@H](CO)[C@@H](O)[C@H](O[C@H]6O[C@H](CO)[C@@H](O)[C@H](O[C@H]7O[C@H]([C@H](O)CO)[C@@H](O)[C@H](O[C@H]8O[C@H]([C@H](O)CO)[C@@H](O)[C@H](O)[C@@H]8O)[C@@H]7O)[C@H]6O)[C@H]5O)[C@@H](O)[C@H](O)[C@H]4O)[C@@H](O)[C@H](O)[C@H]3O)[C@@H](O)[C@H](O)[C@@H]2O)[C@@H]1O
- H(+) (MNXM1; mnx:PROTON), H, charge 1, SMILES [H+]
- ADP (MNXM40333; chebi:456216), C10H12N5O10P2, charge -3, SMILES NC1=NC=NC2=C1N=CN2[C@@H]1O[C@H](COP(=O)([O-])OP(=O)([O-])[O-])[C@@H](O)[C@H]1O
EC numbers: 2.4.1

The same reaction in each source database:
- MetaCyc RXN2DNV-24: ADP-D-glycero-beta-D-manno-heptose + alpha-D,D-Hep-(1->3)-alpha-D-Glu-(1->3)-[alpha-D-Glu-(1->6)]3-alpha-D,D-Hep-(1->3)-beta-L-Fuc-(1->3)-alpha-D-GlcNAc-diphospho-ditrans,octacis-undecaprenol => [alpha-D,D-Hep-(1->3)]2-alpha-D-Glu-(1->3)-[alpha-D-Glu-(1->6)]3-alpha-D,D-Hep-(1->3)-beta-L-Fuc-(1->3)-alpha-D-GlcNAc-diphospho-ditrans,octacis-undecaprenol + ADP + H+
